Il13ra2 isoform localization HJD
Organism: Mus musculus
Type: Gene Ontology causal activity model

Other statements:
- Il13ra2 (located in external side of plasma membrane (part of skeletal muscle myoblast)) [PMID 20007572]
- Il13ra2 (located in extracellular region (part of plasma)) [PMID 20007572]

Gene products: Il13ra2